A human disease entry

[Pathogens]
Erysipelothrix rhusiopathiae

[Drugs]
Penicillin G procaine

Name of this disease: Erysipeloid
KEGG disease H01315
Also called: Swine erysipelas
Category: Bacterial infectious disease

Erysipelothrix rhusiopathiae is a non-sporulating, gram-positive, rod-shaped bacterium which was identified as the etiologic agent of swine erysipelas. Infection in man is occupationally related, occurring principally as a result of contact with animals, and mainly found in animal breeders, veterinarians, slaughterhouse workers, and other occupations. Non-occupational cases are very rare. Three forms of human disease have been recognized, including a mild cutaneous infection known as erysipeloid, a diffuse cutaneous form, and a serious although rare systemic complication with septicemia and endocarditis.

[Classification]
Human diseases in ICD-11 classification > 01 Certain infectious or parasitic diseases > Certain zoonotic bacterial diseases > 1B96  Erysipeloid
Genome-based classification of infectious diseases > Bacterial infections > Infections caused by Gram-positive bacteria

[Cross-references]
ICD-11: 1B96
MeSH: D004887 D013554

[References]
Veraldi S et al. Erysipeloid: a review. Clin Exp Dermatol 34:859-62 (2009) doi:10.1111/j.1365-2230.2009.03444.x
Wang Q et al. Erysipelothrix rhusiopathiae. Vet Microbiol 140:405-17 (2010) doi:10.1016/j.vetmic.2009.08.012
Brooke CJ and Riley TV. Erysipelothrix rhusiopathiae: bacteriology, epidemiology and clinical manifestations of an occupational pathogen. J Med Microbiol 48:789-99 (1999) doi:10.1099/00222615-48-9-789
Reboli AC and Farrar WE. Erysipelothrix rhusiopathiae: an occupational pathogen. Clin Microbiol Rev 2:354-9 (1989) PMID:2680056
